# Pleckstrin homology domain-containing family G member 6 (gene PLEKHG6, UniProt Q3KR16, HMDBP11463, locus 12p13.31); also called MyoGEF, Myosin-interacting guanine nucleotide exchange factor, PH domain-containing family G member 6

Organism: Homo sapiens
Location: Cytoplasm; Cytoplasm; Cytoplasm; cytoskeleton; cytoskeleton; spindle; spindle pole; Cleavage furrow
General function: Involved in Rho guanyl-nucleotide exchange factor activity
Specific function: Guanine nucleotide exchange factor activating the small GTPase RHOA, which, in turn, induces myosin filament formation. Also activates RHOG. Does not activate RAC1, or to a much lower extent than RHOA and RHOG. Part of a functional unit, involving PLEKHG6, MYH10 and RHOA, at the cleavage furrow to advance furrow ingression during cytokinesis. In epithelial cells, required for the formation of microvilli and membrane ruffles on the apical pole. Along with EZR, required for normal macropinocytosis
Domains: RhoGEF (PF00621)

## Associated metabolites
Guanosine triphosphate; Guanosine diphosphate; Guanosine monophosphate

## Gene Ontology
Component: cell part; intracellular
Function: gtpase regulator activity; nucleoside-triphosphatase regulator activity; enzyme regulator activity; small gtpase regulator activity; ras guanyl-nucleotide exchange factor activity; rho guanyl-nucleotide exchange factor activity
Process: regulation of ras protein signal transduction; regulation of rho protein signal transduction; regulation of small gtpase mediated signal transduction; regulation of signal transduction; regulation of cell communication; regulation of cellular process; regulation of biological process; biological regulation

## References
PMID 14702039, PMID 15489334, PMID 16541075, PMID 15498874, PMID 16721066, PMID 17881735